RPN1, ribophorin I (Macaca mulatta)

Lipid-related gene in the LIPID MAPS Proteome Database (LMP014781). Gene ID 705437. UniProt Q3YAI6.

Map Location: chromosome:11
EC Number: 2.4.99.18
KEGG pathways: Metabolic pathways; N-Glycan biosynthesis; N-glycosylation by oligosaccharyltransferase; Protein processing in endoplasmic reticulum
GO function: dolichyl-diphosphooligosaccharide-protein glycotransferase activity (IEA)
GO process: protein glycosylation (IEA)
GO component: endoplasmic reticulum membrane (IEA); integral component of membrane (IEA)
Domains: Ribophorin_I